Curated chemical-gene interactions, Comparative Toxicogenomics Database
Organism: organism not stated

Interactions in context:
- PON1 protein results in increased hydrolysis of the compound (PMID 20839225)

Compound: phenyl acetate (MeSH C570634)
